Pathway figure: Transcriptional and translational dynamics of specific metabolic pathways during ETI
Paper: Translational Regulation of Metabolic Dynamics during Effector-Triggered Immunity. Heejin Yoo, et al. Mol Plant. ;13(1):88-98. PMC6946852, Figure 4

Caption: The schematic representation of metabolic pathways with each enzymatic step (EC number) was generated using MetaCyc Metabolic Pathway Database (). The fold changes are shown with colors for transcription (left box) and translation (right box). Gray box with inscribed x indicates no significant change detected.See also , , , -.
